Compound: tRNA(Ala)
KEGG compound C01635

Reactions
ATP + L-Alanine + tRNA(Ala) <=> AMP + Diphosphate + L-Alanyl-tRNA (R03038, EC 6.1.1.7)
L-Alanyl-tRNA + Phosphatidylglycerol <=> tRNA(Ala) + 3-O-L-Alanyl-1-O-phosphatidylglycerol (R03039, EC 2.3.2.11)
UDPMurNAc(oyl-L-Ala-D-gamma-Glu-L-Lys-D-Ala-D-Ala) + L-Alanyl-tRNA <=> UDP-N-acetylmuramoyl-L-alanyl-gamma-D-glutamyl-N6-(L-alanyl)-L-lysyl-D-alanyl-D-alanine + tRNA(Ala) (R04613, EC 2.3.2.10)
L-Alanyl-tRNA + Undecaprenyl-diphospho-N-acetylmuramoyl-(N-acetylglucosamine)-L-alanyl-gamma-D-glutamyl-L-lysyl-D-alanyl-D-alanine <=> tRNA(Ala) + Undecaprenyl-diphospho-N-acetylmuramoyl-(N-acetylglucosamine)-L-alanyl-gamma-D-glutamyl-L-lysyl-(L-alanyl)-D-alanyl-D-alanine (R08779, EC 2.3.2.10)
L-Alanyl-tRNA + Undecaprenyl-diphospho-N-acetylmuramoyl-(N-acetylglucosamine)-L-alanyl-gamma-D-glutamyl-L-lysyl-(L-alanyl)-D-alanyl-D-alanine <=> tRNA(Ala) + Undecaprenyl-diphospho-N-acetylmuramoyl-(N-acetylglucosamine)-L-alanyl-gamma-D-glutamyl-L-lysyl-(L-alanyl-L-alanyl)-D-alanyl-D-alanine (R08780, EC 2.3.2.-)

Comment
Generic compound in reaction hierarchy

Cross-references
PubChem: 4784
